# Hydroperoxyeicosatrienoates

SwissLipids class SLM:000501322.
Parent class: Eicosanoid derivatives
ChEBI: CHEBI:131875
Lipid structures in the class: 6